tetrakis(4-benzoic acid)porphyrin
Rattus norvegicus, Comparative Toxicogenomics Database, MeSH C480958

Interactions in context:
- tetrakis(4-benzoic acid)porphyrin inhibits the reaction [[lipopolysaccharide, Escherichia coli O111 B4 results in decreased activity of ALOX5 protein] which results in decreased abundance of Leukotriene B4] (PMID 12388339)
